OR2T12 (Homo sapiens): relations recorded in Comparative Toxicogenomics Database

OR2T12 is affected by bisphenol A [PMID 31601247]; valproic acid [PMID 29154799].